Sialic acid
Organism: Homo sapiens
Source: UniProt keyword, keyword

Members (26):
1. APOC2, APOC3, BCHE, CBLN1, CBLN4, DSPP, GGT1, GLG1, GYPA, GYPB, GYPC, GYPE, IBSP, IMPG1, MANF, PDPN, PMEL, PODXL2, SELPLG, SMAGP, SPP1, ST6GALNAC3, ST6GALNAC4, ST6GALNAC5, ST6GALNAC6, TNR